Simultaneous Genome-Wide Inference of Physical, Genetic, Regulatory, and Functional Pathway Components
Simultaneous Genome-Wide Inference of Physical, Genetic, Regulatory, and Functional Pathway Components. Christopher Y. Park, et al. PLoS Comput Biol. 2010 Nov;6(11):e1001009. PMC2991250, F3

A) Predicted interactions of four specific types combined to assemble B) (arrows in black representing our final predicted pathway interactions) a pathway connecting the transcription factor Adr1 involved in carbon metabolism process to its regulatory input Snf1. This generates two concrete hypotheses suggesting, first, cross-talk between the calmodulin- and Snf1-dependent pathways via Cmk2 phosphorylating Glc7. Second, we also predict coordinated regulation between the glycogen breakdown and glucose utilization pathways through a metabolic interaction between Adr1 and Gph1. C) Previously known and newly predicted interactions in yeast protein transport connecting the plasma membrane, vacuole, golgi and ER. We propose a regulatory competition between the Arf1 and Vsp1 GTPases for Bch1 functionality that is likely regulated by GTP availability, which itself is known to be regulated by protein sorting events in the cell. These predictions also hypothesize that YDL012c may be involved in regulating Vps1 activity.

Text mining of the figure suggests these Homo sapiens genes: ARF1
